2-chloroethyl ethyl sulfide
organism not stated, Comparative Toxicogenomics Database, MeSH C031278

2-chloroethyl ethyl sulfide results in increased activity of protein:
- TRPA1 (PMID 25395009)

Effects on cell and tissue processes:
- 2-chloroethyl ethyl sulfide results in increased DNA alkylation (PMID 23933409)
- [2-chloroethyl ethyl sulfide results in increased positive regulation of reactive oxygen species biosynthetic process] which results in increased abundance of Superoxides (PMID 32142722)
